# Module M27: phosphoenolpyruvate-dependent sugar phosphotransferase system

Organism: Bacillus subtilis subsp. subtilis str. 168
Source: Abasy Atlas
Method: natural decomposition of the regulatory network into locally independent modules

Genes:
- mtlA: PTS system mannitol-specific EIICB component
- mtlD: mannitol-1-phosphate 5-dehydrogenase
- mtlF: mannitol-specific phosphotransferase enzyme IIA component
- mtlR: transcriptional regulator MtlR

Enriched processes: phosphoenolpyruvate-dependent sugar phosphotransferase system (GO:0009401, q = 2.4e-04)
